MNXR104140: reaction in the MetaNetX namespace

Reaction: 3 CMP + S3l3n3m2masn = 3 CMP-N-acetyl-beta-neuraminate + L3n3m2masn
Not balanced or not checked.
Compounds:
- CMP (MNXM1103302; chebi:60377), C9H12N3O8P, charge -2, SMILES NC1=NC(=O)N([C@@H]2O[C@H](COP(=O)([O-])[O-])[C@@H](O)[C@H]2O)C=C1
- S3l3n3m2masn (MNXM165130; biggM:s3l3n3m2masn)
- CMP-N-acetyl-beta-neuraminate (MNXM1103953; chebi:57812), C20H29N4O16P, charge -2, SMILES CC(=O)N[C@H]1[C@H]([C@H](O)[C@H](O)CO)O[C@](OP(=O)([O-])OC[C@H]2O[C@@H](N3C=CC(N)=NC3=O)[C@H](O)[C@@H]2O)(C(=O)[O-])C[C@@H]1O
- L3n3m2masn (MNXM163839; biggM:l3n3m2masn)

The same reaction in each source database:
- BiGG S23TN3g: 3 H+ + 3 CMP C9H12N3O8P + S3l3n3m2masn[g] = 3 CMP-N-acetylneuraminate + L3n3m2masn[g]
